VAMP1 (vesicle-associated membrane protein 1 (synaptobrevin 1))
Signalling relations curated in SPIKE. Organism: Homo sapiens.

- Interacts with: SNAP23 (IP) [PMID 16189514]; VAPB (IP) [PMID 16189514]; VAPA (IP) [PMID 16189514]